Early metabolic and transcriptional variations in fruit of natural white-fruited Fragaria vesca genotypes
Early metabolic and transcriptional variations in fruit of natural white-fruited Fragaria vesca genotypes. Katja Härtl, et al. Sci Rep. 2017;7:45113. PMC5361166, F5

Red dots indicate biochemically characterized enzymes in strawberry fruit: ANS, anthocyanidin synthase; ANR, anthocyanidin reductase; CA4H, cinnamic acid 4-hydroxylase; CHI, chalcone isomerase; CHS, chalcone synthase; 4CL, 4-coumaroyl-CoA ligase; DFR, dihydroflavonol reductase; FGT, flavonoid glucosyltransferase; F3H, flavanone 3-hydroxylase; F3′H, flavonoid 3′-hydroxylase; FLS, flavonol synthase; GT1, anthocyanidin glucosyltransferase; GT2, (hydroxy)cinnamic acid and (hydroxy)benzoic acid glucosyltransferase; LAR, leucoanthocyanidin reductase; PAL, phenylalanine ammonia lyase. Blue dots indicate putative GST, glutathione S-transferase. Identical genes are connected by a dotted red line when adjacent. Enzymes shown in the same color are co-regulated. Heatmaps show relative transcript levels (% Max) of genes in receptacle (Rc) and achenes (Ac) of F. vesca RdV, YW, and HW4 at the green, intermediate and ripe developmental stage.
